A glycan

## Properties
  Mass: 2548.3
  Composition: (Gal)1 (Glc)8 (LFuc)1 (Xyl)7

Name of this glycan: XXXGBXFGol
KEGG glycan G03770
Also called: (Gal)1 (Glc)8 (LFuc)1 (Xyl)7

## Cross-references
  CCSD
  GlyTouCan: G05709XS
  JCGGDB: JCGG-STR010439
